Pathway figure: A model of EGF/EGFR-induced inhibition of a Luminal-A phenotype in MCF-7 cells
Paper: The Role of miR-206 in the Epidermal Growth Factor (EGF) Induced Repression of Estrogen Receptor-α (ERα) Signaling and a Luminal Phenotype in MCF-7 Breast Cancer Cells. Brian D. Adams, et al. Mol Endocrinol. 2009 Aug;23(8):1215-1230. PMC2718747, F10
Candidate Homo sapiens genes, from OCR of the figure and alias matching: GATA3, EGFR, EGF

Caption: A model of EGF/EGFR-induced inhibition of a Luminal-A phenotype in MCF-7 cells. MCF-7 breast cancer cells are of a Luminal-A phenotype, express ERα and PGR, and are negative for HER2 amplification. The activity of miR-206 can influence this phenotype through the direct targeting and repression of not only ERα, but of coactivators (SRC-1 and SRC-3) and transcription factors (GATA-3) that are required to mediate estrogenic responses within this cell type. The expression and activity of miR-206 are enhanced by active EGF/EGFR signaling, a hyperactive signaling pathway found in a majority of ERα-negative Basal-like breast tumors. This supports the notion that ERα-positive tumors acquiring ancillary EGFR signaling would have enhanced miR-206 levels, which would push the bi-stable system within the tumor from an ERα-positive to an ERα-negative phenotype. Also, given that EGFR expression induces a Basal-like gene expression pattern in MCF-7 cells (), miR-206 may also actively promote a Basal-like phenotype.
